A drug

Efficacy
  Active immunization (plague)

The drug described above: Plague vaccine
KEGG drug D05524

Cross-references
  PubChem: 47207193
